Type: protein
Organism: Homo sapiens

Curated causal relations that act on it:
Ub:E2 (complex: E2 conjugating enzyme, Ubiquitin) up-regulates the activity of [this protein] by ubiquitination.
  Evidence (PMID 34199813; Homo sapiens): The ubiquitination process is mediated sequentially by three classes of enzymes consisting of a Ub-activating enzyme E1, a Ub-conjugating enzyme E2, and a Ub ligase E3. Ub is first activated by E1 in an adenosine 5′-triphosphate (ATP)-dependent manner t

Regulated entity: RNF150
Identifier: Q9ULK6
Protein name: RING finger protein 150